CYP46A1 (Homo sapiens): relations recorded in Comparative Toxicogenomics Database
Gene-to-gene relations here were derived automatically, often by joining two papers through a shared chemical. They need not mean that one gene acts on the other.

CYP46A1 catalyses a step that follows the step catalysed by ABCA1 [PMID 14640697, 15983222, 19286353, 20655299, 22022523]; ABCG5 [PMID 14640697, 15696852, 19286353]; ABCG8 [PMID 14640697, 15696852, 19286353]; AGER [PMID 14640697, 19286353, 20372816]; AKR1C3 [PMID 14640697, 19010312, 20036328]; ALPP [PMID 1495895, 14640697]; APOA1 [PMID 14640697, 15983222, 19286353, 19797938, 23041272, 25204422]; CAV3 [PMID 14640697, 19221014, 19286353]; CETP [PMID 14640697, 19286353]; CYP11B2 [PMID 12783697, 14640697]; CYP7A1 [PMID 14640697, 19286353, 30709899]; DHCR24 [PMID 6833883, 10377398, 11519011, 11969205, 14640697, 17015489 and 6 more]; DHCR7 [PMID 9465114, 10377398, 11969205, 14404284, 14640697, 15670717 and 3 more]; FGF19 [PMID 14640697, 19286353, 30996006]; HMGCR [PMID 14640697, 19286353]; HSD17B3 [PMID 14640697, 17071532, 17158782]; HSD3B1 [PMID 14640697, 16054388]; IRS1 [PMID 10591678, 14640697, 19286353]; LDLR [PMID 12477733, 14640697, 16477808, 19286353]; MIR125A [PMID 14640697, 19286353, 33952798]; MSR1 [PMID 14640697, 19286353, 20372816]; MVK [PMID 12477733, 14640697, 19286353]; NR1H4 [PMID 14640697, 19286353, 30996006]; PLD2 [PMID 14640697, 16118212, 19286353]; PON1 [PMID 14640697, 16229851, 16331452, 19286353].
CYP46A1 catalyses a step that follows the step catalysed by PPARG [PMID 12044893, 14640697, 16946405, 19286353, 20372816]; SRC [PMID 14640697, 19286353, 30996006]; SREBF2 [PMID 14640697, 16946405, 19286353, 28057006, 33677747]; UBE2I [PMID 14640697, 19286353, 33677747]; VDR [PMID 14640697, 19286353, 25498546].
CYP46A1 changes the state of ESR1 [PMID 14640697, 17873880, 19286353]; ESR2 [PMID 14640697, 17873880, 19286353]; PTK2 [PMID 14640697, 17873880, 19286353].
CYP46A1 controls consumption of (24S)-24-hydroxycholesterol [PMID 14640697]; (5alpha)-cholestan-3beta-ol [PMID 14640697]; 7alpha-hydroxycholesterol [PMID 14640697]; cholesterol [PMID 10377398, 11969205, 14640697, 19286353]; dextromethorphan [PMID 14640697]; diclofenac [PMID 14640697]; phenacetin [PMID 14640697]; progesterone [PMID 14640697]; testosterone [PMID 14640697].
CYP46A1 controls production of (24S)-24-hydroxycholesterol [PMID 10377398, 11969205, 14640697, 19286353].
CYP46A1 has its expression controlled by ESR2 [PMID 20404318]; NOG [PMID 27188386]; PPARA [PMID 19710929].
CYP46A1 is affected by 17beta-estradiol [PMID 20404318]; 2-methyl-6-(phenylethynyl)pyridine [PMID 31981724]; Arsenic [PMID 25304211]; CGP 52608 [PMID 28238834]; N,N-diethyl-m-toluamide [PMID 27091632]; O-methyleugenol [PMID 32234424]; aflatoxin B1 [PMID 30157460]; benzo[a]pyrene [PMID 30157460]; bis(2-ethylhexyl) phthalate [PMID 31163220, 33983380]; cyclosporin A [PMID 20106945]; dizocilpine maleate [PMID 31981724]; dorsomorphin [PMID 27188386]; fipronil [PMID 27091632]; genistein [PMID 18847459]; lead(0) [PMID 28903495]; monosodium L-glutamate [PMID 31981724]; pirinixic acid [PMID 19710929]; rotenone [PMID 32368861]; sunitinib [PMID 31533062]; tebuconazole [PMID 30458266]; valproic acid [PMID 21427059, 23179753, 24489787, 25979313, 26272509, 27188386].
CYP46A1 is in a complex with RORA.